Mitochondrial carnitine/acylcarnitine carrier protein (SLC25A20, UniProt O43772)

Organism: Homo sapiens

Transport
Propionylcarnitine: Mitochondrial Intermembrane Space => Mitochondrial Matrix; transporter in Mitochondrial Inner Membrane
L-Acetylcarnitine: Cytosol => Mitochondrial Matrix; transporter in Mitochondrial Inner Membrane
4,8 Dimethylnonanoyl carnitine: Mitochondrial Intermembrane Space => Mitochondrial Matrix; transporter in Mitochondrial Inner Membrane
Dodecanoic acid: Cytosol => Mitochondrion; transporter in Mitochondrion
L-Carnitine: Mitochondrial Matrix => Cytoplasm; transporter in Mitochondrial Inner Membrane
Stearoylcarnitine: Cytoplasm => Mitochondrial Matrix; transporter in Mitochondrial Inner Membrane

Function
Mediates the transport of acylcarnitines of different length across the mitochondrial inner membrane from the cytosol to the mitochondrial matrix for their oxidation by the mitochondrial fatty acid-oxidation pathway.